Relations of Homo sapiens MAP2K2 in INOH, through Pathway Commons
The pairs below are inferred automatically from reactions and complexes. Any citations are for those, not for the pair itself. Where INOH names a whole class, such as kinases, every member is listed, tested or not.

MAP2K2 changes the state of AKT1 [PMID 13678960, 15996891, 16303314]; AKT2 [PMID 13678960, 15996891, 16303314]; AKT3 [PMID 13678960, 15996891, 16303314].
MAP2K2 controls phosphorylation of AKT1 [PMID 15996891, 16303314]; AKT2 [PMID 15996891, 16303314]; AKT3 [PMID 15996891, 16303314].
MAP2K2 has its phosphorylation controlled by ARAF [PMID 10341237, 11752597, 12461567, 15082862, 15220003, 15541651 and 4 more]; BRAF [PMID 7706312, 7731720, 7760835, 7898932, 8223433, 8607979 and 93 more]; MAP3K1 [PMID 14665666]; MAP3K7 [PMID 12217523, 12620219, 14665666]; RAF1 [PMID 7706312, 7731720, 7760835, 7898932, 8223433, 8607979 and 39 more].
MAP2K2 has its state changed by ARAF [PMID 7565670, 7565795, 7731720, 7929275, 7935411, 8051079 and 39 more]; BRAF [PMID 7565670, 7565795, 7706312, 7731720, 7760801, 7760835 and 136 more]; RAF1 [PMID 7565670, 7565795, 7706312, 7731720, 7760801, 7760835 and 78 more].